Organism: Mus musculus

Receptors in cell-cell communication lists:
- Gfra1 (GDNF family receptor alpha-1): listed by Baccin 2020, Cain 2020, CellTalkDB, ConnectomeDB2025, Ding 2016, NicheNet v1, OmniPath ligrecextra, Skelly 2018, Yuzwa 2016; inferred from the human pair; stimulation; GrowthFactor; secreted ligand; curators' verdict: correct; PMID 9407096, 9452475, 9883723, 9182803, 10829012
- Gfra2 (GDNF family receptor alpha-2): listed by Baccin 2020, Cain 2020, CellTalkDB, ConnectomeDB2025, Ding 2016, NicheNet v1, OmniPath ligrecextra, Skelly 2018, Yuzwa 2016; inferred from the human pair; stimulation; GrowthFactor; secreted ligand; curators' verdict: correct; PMID 9407096, 10829012, 9182803, 9883723, 31392261, 31535977, 9192898, 29414779, 11544105
- Ret (Proto-oncogene tyrosine-protein kinase receptor Ret): listed by Baccin 2020, Cain 2020, CellTalkDB, ConnectomeDB2025, NicheNet v1, OmniPath ligrecextra, Skelly 2018, Yuzwa 2016; inferred from the human pair; stimulation; GrowthFactor; secreted ligand; curators' verdict: not expressed; PMID 9192899, 12953054, 31392261, 9182803, 9192898, 31535977
- Gfra3 (GDNF family receptor alpha-3): listed by CellTalkDB, LIANA mouse consensus, NicheNet v1, OmniPath ligrecextra; predicted; PMID 9407096, 32196115
- Gfra2+Ret: listed by CellChatDB v2, LIANA mouse consensus; GDNF signalling; secreted signaling; PMID 11544105
- Sdc3 (Syndecan-3): listed by CellTalkDB, ConnectomeDB2025; inferred from the human pair; PMID 21200028
- Gfra1+Ret: listed by LIANA mouse consensus
- Gfra4 (GDNF family receptor alpha-4): listed by NicheNet v1; predicted
- Ncam1 (Neural cell adhesion molecule 1): listed by NicheNet v1; predicted
- Pik3cb (Phosphatidylinositol 4,5-bisphosphate 3-kinase catalytic subunit beta isoform): listed by NicheNet v1; predicted

Ligand: Nrtn
Protein name: Neurturin